TAS2R5
Organism: Homo sapiens
Identifier: Q9NYW4
Protein name: Taste receptor type 2 member 5

Regulation collected from pathway and interaction resources:
1. FOXP3 (Forkhead box protein P3) regulates transcription of TAS2R5 [HTRIdb; PMID 20554955]

Intercellular roles and location: receptor, transmembrane